MNXR176160: RXN-11773.c

Reaction: diphosphate (MNXM11) + labd-13-en-8alpha-,15 diol (MNXM18977) = 8-hydroxycopalyl diphosphate (MNXM4530) + H2O (WATER)
Not balanced or not checked.
Compounds:
- diphosphate (MNXM11; chebi:33019), HO7P2, charge -3, SMILES [H]OP(=O)([O-])OP(=O)([O-])[O-]
- labd-13-en-8alpha-,15 diol (MNXM18977; metacycM:CPD-12746), C20H38O2, charge 0, SMILES CC(CCO)CCC1[C@@]2(C)CCCC(C)(C)C2CC[C@@]1(C)O
- 8-hydroxycopalyl diphosphate (MNXM4530; chebi:64283), C20H35O8P2, charge -3, SMILES C/C(=C\COP(=O)([O-])OP(=O)([O-])[O-])CC[C@@H]1[C@@]2(C)CCCC(C)(C)[C@@H]2CC[C@@]1(C)O
- H2O (WATER; mnx:WATER), H2O, charge 0, SMILES [H]O[H]

The same reaction in each source database:
- ModelSEED rxn22127 (RXN-11773.c): H2O + H+ + (13E)-8alpha-hydroxylabda-13-en-15-yl diphosphate = PPi + labd-13-en-8alpha-,15 diol
